CREB3: innate immunity interactions
Curated in InnateDB. Organism: Homo sapiens.

CREB3 (LZIP) physically associates with CCR1 (physical association). coimmunoprecipitation, epithelial cell, embryonic kidney cell line, PMID 15001559
CREB3 (LZIP) physically associates with CCR1 (physical association). two hybrid, epithelial cell, embryonic kidney cell line, PMID 15001559